Relations of Homo sapiens PRKG2 in PhosphoSitePlus, through Pathway Commons

PRKG2 controls phosphorylation of CTH [PMID 25900831, 26539823, 29970364, 31439665, 31759247]; EGFR [PMID 1939237, 2115882, 2543683, 3138233, 7505275, 7805884 and 55 more]; ERBB2 [PMID 8702975, 9855018, 18799465, 24719451, 26676300]; LASP1 [PMID 12571245, 17287340, 18088087, 18212344, 18669648, 19276368 and 32 more]; MET [PMID 8294430, 15075332, 23618918, 24634221, 27147579, 27281782]; NOS3 [PMID 10376603, 10671564, 11029403, 11292821, 11319202, 11397791 and 114 more]; PDGFRB [PMID 27251275, 29935031, 35066967]; PTPN6 [PMID 20166139, 21177494, 21253578, 21552520, 23186163, 23749302 and 1 more]; PTS [PMID 10531334, 18669648, 20068231, 20166139, 21983960, 22617229 and 10 more].